MNXR187068: reaction in the MetaNetX namespace

Reaction: CPD-20642 (MNXM1101140) + H2O (WATER) = CPD-20643 (MNXM1101160) + 5-oxo-L-proline (MNXM722719)
Not balanced or not checked.

The same reaction in each source database:
- ModelSEED rxn46774: H2O + CPD-20642 = 5-Oxoproline + CPD-20643
